Level of organisation: Molecular
Cell type: eukaryotic cell
Organ: organ
Component: process Decreased activity of mitochondrial complex III (HP:0011924), object mitochondrial respiratory chain complex III (GO:0005750), action decreased
Upstream events: Binding of inhibitor to mitochondrial complex III
Downstream events: Decreased, mitochondrial oxidative phosphorylation; Decrease, Adenosine triphosphate pool; Increase, Mitochondrial dysfunction
Taxa (evidence): rat (high), humans (high), zebrafish (high), mouse (high), yeast (high), Pneumocystis jiroveci (high), Plasmodium falciparum (high)
Life stages: All life stages (high)
Sex: Male (high), Female (high)

Name: Inhibition, Mitochondrial complex III
Key event 1542, AOP-Wiki

Part of:
- Mitochondrial complex inhibition leading to liver injury (AOP 273, as molecular initiating event)
- Mitochondrial complex III antagonism leading to growth inhibition (1) (AOP 286, as molecular initiating event)
- Mitochondrial complex III antagonism leading to growth inhibition (2) (AOP 287, as molecular initiating event)
- Inhibition of the mitochondrial complex III of nigro-striatal neurons leads to parkinsonian motor deficits (AOP 587, as molecular initiating event)

How it works:
The mitochondrial complex III, also known as cytochrome bc1 complex, is located in the inner mitochondrial membrane. It is the third of the five complexes that form the mitochondrial respiratory chain. It contains three catalytic subunits, cytochrome b/b6, cytochrome c1 and the Rieske iron–sulfur protein an (2Fe-2S cluster).
Complex III catalyzes electron transfer from ubiquinol (QH2) deriving from complex I, complex II and other mitochondrial systems, to cytochrome c. The complex has two functional binding sites for quinone, one is the oxidation site of quinone (QP or QO) on one side of the intermembrane space, close to heme b. The other is the quinone reduction site (QN or QI) on the matrix side, close to heme bH (Hunte et al, 2003).
The electron transfer in this process mediates the translocation of protons from the mitochondrial matrix through the inner membrane to the intermembrane space. The created proton gradient will be used to catalyze the reaction in which ADP is converted into ATP.
In functional mitochondria, Complex III can be found as free complex or in association with Complex I and Complex IV (CI-CIII2-CIV) in supramolecular structures called respirasomes (Letts & Sazanov, 2017).
The initiation event is the reversible or irreversible interaction to any of the subunits in the mitochondrial complex III, leading to an perturbation of the electron flow and an absence of proton transport via this complex.
In most cases, inhibition of Complex III occurs upon binding of inhibitors to one of the two quinone binding sites. Specific binding to the quinol oxidation site (QP or QO site), blocks the motion of the iron-sulfur protein subunit. Binding to this site confers to inhibitors selectivity between mammalian vs protozoan (Esser et al, 2023) or pests Complex III (Luo et al, 2022).

How it is measured or detected:
Activity of complex III of the respiratory chain can be determined indirectly by the detection of oxygen consumption as a readout for the activity of oxidative phosphorylation in entire mitochondria. Direct enzymatic activity measurements include spectrophotometric assays. Detection of oxygen consumption is conducted either in permeabilized cells to allow unrestricted access of substrates and inhibitors to mitochondria or in isolated mitochondria. Direct enzymatic assays are performed in isolated mitochondria, or submitochondrial particles.
Detection of complex III activity in isolated mitochondria or in submitochondrial particles by spectrophotometry.
The decylubiquinol/cytochrome c reductase assay is the standard spectrophotometric method to measure the enzymatic activity of mitochondrial complex III (ubiquinol–cytochrome c reductase) (Krähenbühl et. al, 1994). The principle of the assay is based on the physiological role of complex III, which catalyzes the transfer of electrons from ubiquinol (QH₂) to cytochrome c in the respiratory chain. In the assay, the artificial substrate decylubiquinol (DB), a soluble analog of ubiquinol with a shortened aliphatic side chain, serves as the electron donor (Xia et al., 2013). Decylubiquinol is oxidized by complex III at the Qo site of cytochrome b, and the released electrons are transferred sequentially through the Rieske iron–sulfur protein and cytochrome c₁ subunit to the terminal electron acceptor, cytochrome c. The reduction of cytochrome c results in a characteristic increase in absorbance at approximately 550 nm, which can be continuously monitored using a spectrophotometer. The rate of cytochrome c reduction is directly proportional to the activity of complex III in the sample (Krähenbühl et. al, 1994). To ensure specificity, the assay is performed in the presence and absence of antimycin A, a potent inhibitor of the Qi site of complex III (Bujan et al., 2022). The difference between the total rate and the antimycin-insensitive rate defines the antimycin-sensitive activity, which corresponds to the true activity of complex III. This control is essential, as cytochrome c can also be reduced by other mitochondrial enzymes or non-specific redox reactions.
Complex III activity detection is conducted according to the reaction:
DB (reduced) + cytochrome c (oxidized) → DB (oxidized) + cytochrome c (reduced) (550 nm)
The reaction is measured in a buffer consisting of: 50 mM potassium phosphate, pH 7.4, 1 mM n-dedecylmaltoside, 1 mM KCN, 2,5 µM rotenone, and 0.1 fatty acid free BSA (fraction V) . (Bujan et al., 2022; Krähenbühl et al., 1994).
The sample is added to the reaction buffer, and allowed to equilibrate for a few minutes at 30 °C. Then, reduced decylbenzylquinone is added (100 µM), in parallel a blank sample without reduced DB is prepared. The reaction is initiated by the addition of cytochrome c (15 µM), absorbance is detected after a lag phase of ca. 20 sec. in 30 sec. intervals over a period of 3-5 min. Absorbance is measured at 550 nm. At the end of the recordings, an excess amount of ascorbic acid (50 mM) for full cytochrome c reduction is added, the resulting absorbance value is detected separately.
The results are calculated as first-order rate constants as the reactions rapidly become non-linear. The final absorbance reading (ascorbic acid) are subtracted from each data point. The data are then plotted as a log plot against time, and the slope is the first order rate constant. (Bujan et al., 2022; Krähenbühl et al., 1994).
Complex III activity detection in permeabilized cells or in isolated mitochondria based on the detection of oxygen consumption.
The principle of oxygen detection by a Clark electrode is based on the electrochemical reduction of oxygen at a cathode, typically composed of platinum, which is maintained at a fixed potential relative to a reference electrode. The electrode system is immersed in an electrolyte solution and separated from the sample medium by an oxygen-permeable membrane, commonly made of Teflon or polyethylene. Oxygen from the sample diffuses through the membrane into the electrolyte, where it undergoes reduction at the cathode surface according to the reaction:
O₂ + 4e⁻ + 4H⁺ → 2H₂O (in acidic medium) or
O₂ + 2H₂O + 4e⁻ → 4OH⁻ (in neutral or alkaline medium).
The rate of oxygen diffusion through the membrane, and thus the magnitude of the resulting cathodic current, is directly proportional to the partial pressure or concentration of dissolved oxygen in the sample (Li et al. 2012; Silva et al. 2012). This current is measured and converted into an electrical signal, which can be quantitatively related to oxygen concentration. To ensure accuracy and stability, the electrode is often maintained at a constant temperature, and the membrane thickness and electrolyte composition are carefully controlled. The Clark electrode, by providing real-time and continuous measurements, is widely used in biomedical, environmental, and industrial applications for monitoring oxygen levels.
Optical oxygen sensors operate on the principle of dynamic quenching of luminescence by molecular oxygen. These sensors typically utilize oxygen-sensitive fluorophores or phosphorescent dyes immobilized within an oxygen-permeable matrix (Melnikov et al. 2022; Dmitriev et al. 2012). In the absence of oxygen, the fluorophores exhibit a characteristic luminescence—either fluorescence or phosphorescence—with defined intensity and lifetime upon excitation by a specific wavelength of light. When molecular oxygen is present, it acts as a dynamic quencher, reducing the luminescence intensity and/or shortening the emission lifetime through a collisional quenching mechanism governed by the Stern–Volmer relationship. The degree of quenching is quantitatively related to the local oxygen concentration, enabling precise and non-invasive measurements. Unlike electrochemical sensors, optical oxygen sensors do not consume oxygen during detection, making them particularly suitable for applications requiring high spatial and temporal resolution under physiologically relevant conditions. Extracellular flux analyzers such as the Seahorse system emerged as the frontline technique in high content oxygen consumption detection (Plitzko et al. 2018). Optical oxygen sensors are integrated into the bottom of specialized microplates used for real-time measurement of cellular respiration. Fluorescent or phosphorescent oxygen-sensitive dyes are embedded in solid-state sensor patches adhered to each well. During an assay, a transient microchamber is formed above the adherent cells by lowering a sensor cartridge, temporarily isolating a small volume of medium. The consumption of oxygen by the cells within this microenvironment results in a measurable decrease in oxygen concentration, which is detected by changes in the fluorescence signal of the sensor.
This real-time, label-free detection enables the calculation of the oxygen consumption rate (OCR), a key parameter reflecting mitochondrial respiratory activity. When coupled with simultaneous measurement of extracellular acidification rate (ECAR), these data provide comprehensive insights into cellular bioenergetics, metabolic reprogramming, and mitochondrial function in live cells under various physiological and pharmacological conditions (Yoo et al. 2024; Zhang et al. 2019).
Due to its widespread use in current research and its applicability on a high-content scale, the following descriptions will consistently refer to the use of the fluorophore-based method.
Cell permeabilization
Controlled permeabilization of cells allows access to mitochondria in their natural environment without the time-consuming isolation procedures that affect mitochondrial function. The principle of cell permeabilization by agents such as digitonin and saponin is based on their ability to selectively disrupt the plasma membrane while preserving the integrity and functionality of intracellular organelles, particularly mitochondria. This selective permeabilization is essential for enabling the controlled introduction of exogenous substrates, ADP, and specific inhibitors directly to mitochondria within their native cellular context, thereby allowing accurate measurement of mitochondrial respiration (Salabei et al. 2014). Digitonin and saponin are amphipathic glycosides that interact preferentially with cholesterol-rich domains of biological membranes. The plasma membrane, which contains a relatively high cholesterol content, is particularly susceptible to disruption by these agents. In contrast, the mitochondrial inner membrane contains little cholesterol and is largely resistant to their action at appropriately optimized concentrations. When cells are treated with low concentrations of digitonin or saponin, the plasma membrane becomes permeable, allowing small molecules (e.g., metabolic substrates, ADP, respiratory inhibitors) to diffuse into the cytoplasm (Divakaruni et al. 2014; Niklas et al. 2011; Lei et al. 2021). This creates a semi-intact cell model in which mitochondrial membranes remain functionally intact, and mitochondrial respiratory activity can be assessed in a highly controlled, substrate-specific manner. Importantly, the preservation of mitochondrial integrity ensures that electron transport, membrane potential, and ATP synthesis can be reliably studied. Selective permeabilization using digitonin or saponin provides an experimental platform, bridging the gap between isolated mitochondria and intact cells, and is particularly compatible with high-resolution platforms like the Seahorse XF Analyzer.
Complex III activity in permeabilized cells
In the 96 well format, a cell density in the range of 30.000-80.000 cells per well (depending on the cell type) is added in a volume of 80 µl and centrifuged (200 g for 1 min) to ensure attachment on the bottom of the plate. Depending on the cell type, the cells are then allowed to attach for a certain time period (e.g. 24 h) to ensure proper attachment. If cells in suspension are employed, the measurements can be initiated immediately. Following treatment of the cells, permeabilization is initiated according to the protocols described in Salabei (2014) or Delp (2019). In brief, permeabilization is initiated by MAS buffer (220 mM mannitol, 1 mM ADP, 70 mM sucrose, 10 mM KH2PO4, 5 mM MgCl2, 2 mM HEPES, 1 mM EGTA, 4 mg/ml fatty acid free BSA, and a permeabilizing agent such as digitonin at a concentration of 20 – 200 µg/ml, pH 7.2. The optimal concentration of the permeabilizing agent is highly dependent on the cell type and cell density and needs to be empirically determined for each individual setup. Higher concentrations ensure effective permeabilization, however at the same time harm the integrity and function of mitochondria. At a digitonin concentration of 100 µg/ml, measurement of oxygen consumption rate (OCR) can be initiated after ca. 5 min. Due to breakdown of cytosolic integrity, basal mitochondrial respiration proceeds on a relatively low level under these conditions (Djafarzadeh & Jakob, 2017; Makrecka-Kuka et al., 2015).
Fig. 1 Mitochondrial respiratory chain, detection of complex III activity. In permeabilized cells, respectively in isolated mitochondria, the overview illustrates the specific input of electrons into the respiratory chain by selected substrates. For the determination of complex III activity, inhibitors of complex I and complex II are added first to prevent electron influx via these complexes originating from residual NADH or FADH2 formation in the cells. Then, the complex III selective electron donor duroquinol is added. The observed rise in OCR directly reflects complex III activity as all other electron input sites are blocked under these conditions. (Toki et al. 2022).
Complex III activity determination requires the addition of complex I and complex II inhibitors. This step ensures that no electron influx, originating from residual NADH or FADH2 from the cell, contributes to oxygen consumption. Then, the complex III substrate duroquinol is added and results in an increase in OCR. If a test compound that inhibits complex III is present, the addition of duroquinol results in an impaired rise in the OCR. If test compounds show an inhibitory effect on OCR following duroquinol addition, it is essential to include testing of complex IV activity. If complex IV is not affected, the conclusion of complex III inhibition can be made (Divakaruni et al., 2022).
Fig. 2 Exemplary result of complex III detection by an extracellular flux analyzer. Oxygen consumption rate (OCR) detection was started 5 min after addition of permeabilizer (t =0). As test compounds, a complex III inhibitor (white) as well as a compound that does not interfere with complex III (black) were added. Then, complex III substrate duroquinol is added, leading to an increase in OCR. To exclude a contribution of complex IV to the observed inhibition, the selective determination of complex IV activity in a separate experiment is mandatory (Illustrative example provided by Schildknecht S).

Taxonomic applicability:
Taxonomic: Some sections of taxonomic description were derived from the ENV/JM/MONO(2020)23 Series on testing and assessment no. 327 (Bennekou et al. 2020)
Complex III is a component of the aerobic respiratory chain found in both prokaryotic and eukaryotic organisms.
Complex III is highly conserved among mammals and less conserved vs protozoan, fungi and bacteria (Table 1), especially regarding the QP or QO site (Xia et al. 2013; Trumpower et al. 1990; Dibrova et al. 2013; Fisher et al. 2020; Vincent et al. 2016; Esser et al. 2024). Although the catalytic core of cIII (cytochrome b, cytochrome c₁, and the iron-sulfur protein) is structurally and functionally conserved across species, its overall composition and regulatory mechanisms vary among taxa. In bacteria, cIII contains only the core subunits and structural insertions that aid in stability and lipid interaction (Xia et al. 2013; Trumpower et al. 1990). Yeast and mammals possess additional supernumerary subunits that enhance structural integrity and facilitate complex assembly (Xia et al. 2013). Plants uniquely integrate mitochondrial processing peptidase activity into their cIII, combining electron transport with protein processing (Xia et al. 2013; Maldonado et al. 2021; Xia et al. 2013).
Functional adaptations include species-specific insertions in cytochrome b and c₁, variations in ISP mobility, and differences in lipid and metal ion interactions (Xia et al. 2013). These modifications contribute to enhanced stability, regulatory control, and integration into respiratory supercomplexes. Numerous structural and functional studies have been performed on Complex III isolated from different animal species, e.g. H. sapiens, M. musculus, R. norvegicus, D. rerio (Guo et al. 2017; Xia et al. 2025; Huang et al. 2005; Xia et al. 2013; Garcia-Poyatos et al. 2020; Buck et al. 2014). Subtle differences among mammalian species could be ascribed to the predominant quinone species, characterized by differences in the isoprenoid chain length (Lass et al. 1997; Olgun et al. 2003; Pallotti et al. 2021).
Table 1 reports the percentage of identity of inhibitor-binding subunits obtained by amino acid comparison.
Table 1. Percentage of identity of mitochondrial cIII inhibitor-binding subunit (cytochrome b)
| cIII – Cytochrome b | Reference
Species | Human | Mouse | Zebrafish | P.jiroveci | Pinho et al. 2013
Mouse | 79 | | |
Zebrafish | 70 | 74 | |
P. jiroveci | 51 | 51 | 56 |
P. falciparum | 41 | 41 | 41 | 41
S. cerevisiae | 50 | | | | Bennekou et al. 2020
Protein BLAST analysis of S. cerevisiae has shown high matches for residues that compose the catalytic core of complex III at the binding site for strobin inhibitors on Qo, and on the respective haeme bH binding site, as well as on Qi and the respective haeme bL binding site (Bennekou et al 2020).
The differences in cytochrome b-Qo (which binds myxothiazol and atovaquone) and cytochrome b-Qi (which binds antimycin) are functionally relevant, since antimycin displays an LC50 value that is over 1000 times lower towards zebrafish and mammals than towards parasites (Pinho et al. 2013). Atovaquone is much more toxic to P. falciparum than to zebrafish and mammals (Pinho et al. 2013).
Comparison of the available crystal structures for CIII of yeast and vertebrates did not show features that would interfere with the coupling process of proton pumping and electron transfer of the Q-cycle mechanism (Berry, De Bari, & Huang, 2013).
Life stage: Given the essentiality of complex III in mitochondrial respiration, mitochondrial function and cell homeostasis, it is inferred that its inhibition is detrimental at all life stages.
Sex: Sex differences in mitochondrial respiratory complex activity are evident across various tissues and life stages in mammals. Data for an explicit sex-dependent influence of complex III however are limited. A meta-analysis of human studies on mitochondrial biology – including complex III activity – indicates lack of binary sex differences in mitochondrial biology (Junker et al, 2022).

References:
Bennekou, S. H., van der Stel, W., Carta, G., Eakins, J., Delp, J., Forsby, A., Kamp, H., Gardner, I., Zdradil, B., Pastor, M., Gomes, J. C., White, A., Steger-Hartmann, T., Danen, E. H. J., Leist, M., Walker, P., Jennings, P., & van de Water, B. (2020).ENV/JM/MONO(2020)23 Case study on the use of integrated approaches to testing and assessment for mitochondrial complex-iii-mediated neurotoxicity of azoxystrobin - read-across to other strobilurins: Series on testing and assessment no. 327. Organisation for Economic Co-operation and Development.
Berry, E. A., De Bari, H., & Huang, L.-S. (2013). Unanswered questions about the structure of cytochrome bc1 complexes. Biochimica et Biophysica Acta (BBA) - Bioenergetics, Vol. 1827, No. 11–12, pp. 1258–1277. https://doi.org/10.1016/j.bbabio.2013.04.006
Buck KJ, Walter NA, Denmark DL. Genetic variability of respiratory complex abundance, organization and activity in mouse brain. Genes Brain Behav. 2014 Feb;13(2):135-43. doi: 10.1111/gbb.12101. Epub 2013 Nov 15. PMID: 24164700; PMCID: PMC3946880.
Bujan N, Morén C, García-García FJ, Blázquez A, Carnicer C, Cortés AB, González C, López-Gallardo E, Lozano E, Moliner S, Gort L, Tobías E, Delmiro A, Martin MÁ, Fernández-Moreno MÁ, Ruiz-Pesini E, Garcia-Arumí E, Rodríguez-Aguilera JC, Garrabou G. Multicentric Standardization of Protocols for the Diagnosis of Human Mitochondrial Respiratory Chain Defects. Antioxidants (Basel). 2022 Apr 8;11(4):741. doi: 10.3390/antiox11040741. PMID: 35453428; PMCID: PMC9027926.
Creed S, McKenzie M. Measurement of Mitochondrial Membrane Potential with the Fluorescent Dye Tetramethylrhodamine Methyl Ester (TMRM). Methods Mol Biol. 2019;1928:69-76. doi: 10.1007/978-1-4939-9027-6_5. PMID: 30725451.
Delp J, Funke M, Rudolf F, Cediel A, Bennekou SH, van der Stel W, Carta G, Jennings P, Toma C, Gardner I, van de Water B, Forsby A, Leist M. Development of a neurotoxicity assay that is tuned to detect mitochondrial toxicants. Arch Toxicol. 2019 Jun;93(6):1585-1608. doi: 10.1007/s00204-019-02473-y. Epub 2019 Jun 12. PMID: 31190196.
Desousa BR, Kim KK, Jones AE, Ball AB, Hsieh WY, Swain P, Morrow DH, Brownstein AJ, Ferrick DA, Shirihai OS, Neilson A, Nathanson DA, Rogers GW, Dranka BP, Murphy AN, Affourtit C, Bensinger SJ, Stiles L, Romero N, Divakaruni AS. Calculation of ATP production rates using the Seahorse XF Analyzer. EMBO Rep. 2023 Oct 9;24(10):e56380. doi: 10.15252/embr.202256380. Epub 2023 Aug 7. PMID: 37548091; PMCID: PMC10561364.
Dibrova DV, Cherepanov DA, Galperin MY, Skulachev VP, Mulkidjanian AY. Evolution of cytochrome bc complexes: from membrane-anchored dehydrogenases of ancient bacteria to triggers of apoptosis in vertebrates. Biochim Biophys Acta. 2013 Nov-Dec;1827(11-12):1407-27. doi: 10.1016/j.bbabio.2013.07.006. Epub 2013 Jul 19. PMID: 23871937; PMCID: PMC3839093.
Divakaruni AS, Rogers GW, Murphy AN. Measuring Mitochondrial Function in Permeabilized Cells Using the Seahorse XF Analyzer or a Clark-Type Oxygen Electrode. Curr Protoc Toxicol. 2014 May 27;60:25.2.1-16. doi: 10.1002/0471140856.tx2502s60. PMID: 24865646.
Divakaruni AS, Jastroch M. A practical guide for the analysis, standardization and interpretation of oxygen consumption measurements. Nat Metab. 2022 Aug;4(8):978-994. doi: 10.1038/s42255-022-00619-4. Epub 2022 Aug 15. PMID: 35971004; PMCID: PMC9618452.
Djafarzadeh S, Jakob SM. High-resolution Respirometry to Assess Mitochondrial Function in Permeabilized and Intact Cells. J Vis Exp. 2017 Feb 8;(120):54985. doi: 10.3791/54985. PMID: 28287504; PMCID: PMC5408571.
Dmitriev RI, Papkovsky DB. Optical probes and techniques for O2 measurement in live cells and tissue. Cell Mol Life Sci. 2012 Jun;69(12):2025-39. doi: 10.1007/s00018-011-0914-0. Epub 2012 Jan 17. PMID: 22249195; PMCID: PMC3371327.
Espinosa JA, Pohan G, Arkin MR, Markossian S. Real-Time Assessment of Mitochondrial Toxicity in HepG2 Cells Using the Seahorse Extracellular Flux Analyzer. Curr Protoc. 2021 Mar;1(3):e75. doi: 10.1002/cpz1.75. Erratum in: Curr Protoc. 2022 Aug;2(8):e551. doi: 10.1002/cpz1.551. PMID: 33735523.
Esser L, Zhou F, Zeher A, Wu W, Huang R, Yu C-A, Lane KD, Wellems TE, Xia D, Structure of complex III with bound antimalarial agent CK-2-68 provides insights into selective inhibition of Plasmodium cytochrome bc1 complexes, 2023, J Biol Chem, 299(7):104860
Esser L, Xia D. Mitochondrial Cytochrome bc1 Complex as Validated Drug Target: A Structural Perspective. Trop Med Infect Dis. 2024 Feb 1;9(2):39. doi: 10.3390/tropicalmed9020039. PMID: 38393128; PMCID: PMC10892539.
Fisher N, Meunier B, Biagini GA. The cytochrome bc1 complex as an antipathogenic target. FEBS Lett. 2020 Sep;594(18):2935-2952. doi: 10.1002/1873-3468.13868. Epub 2020 Jul 9. PMID: 32573760.
García-Poyatos C, Cogliati S, Calvo E, Hernansanz-Agustín P, Lagarrigue S, Magni R, Botos M, Langa X, Amati F, Vázquez J, Mercader N, Enríquez JA. Scaf1 promotes respiratory supercomplexes and metabolic efficiency in zebrafish. EMBO Rep. 2020 Jul 3;21(7):e50287. doi: 10.15252/embr.202050287. Epub 2020 Jun 4. PMID: 32496654; PMCID: PMC7332985.
Guo R, Zong S, Wu M, Gu J, Yang M. Architecture of Human Mitochondrial Respiratory Megacomplex I2III2IV2. Cell. 2017 Sep 7;170(6):1247-1257.e12. doi: 10.1016/j.cell.2017.07.050. Epub 2017 Aug 24. PMID: 28844695.
Huang LS, Cobessi D, Tung EY, Berry EA. Binding of the respiratory chain inhibitor antimycin to the mitochondrial bc1 complex: a new crystal structure reveals an altered intramolecular hydrogen-bonding pattern. J Mol Biol. 2005 Aug 19;351(3):573-97. doi: 10.1016/j.jmb.2005.05.053. PMID: 16024040; PMCID: PMC1482829.
Hunte C, Palsdottir H, Trumpower BL, Protonmotive pathways and mechanisms in the cytochrome bc1 complex, 2003, FEBS Lett, 545(1):39-46
Junker A, Wang J, Gouspillou G, Ehinger JK, Elmér E, Sjövall F, Fisher-Wellman KH, P Neufer PD, Molina AJA, Ferrucci L, Picard M, Human studies of mitochondrial biology demonstrate an overall lack of binary sex differences: A multivariate meta-analysis, 2022, FASEB J, 36(2):e22146
Krähenbühl S, Talos C, Wiesmann U, Hoppel CL. Development and evaluation of a spectrophotometric assay for complex III in isolated mitochondria, tissues and fibroblasts from rats and humans. Clin Chim Acta. 1994 Oct 31;230(2):177-87. doi: 10.1016/0009-8981(94)90270-4. PMID: 7834868.
Lass A, Agarwal S, Sohal RS. Mitochondrial ubiquinone homologues, superoxide radical generation, and longevity in different mammalian species. J Biol Chem. 1997 Aug 1;272(31):19199-204. doi: 10.1074/jbc.272.31.19199. PMID: 9235911; PMCID: PMC2839905.
Lei XH, Bochner BR. Optimization of cell permeabilization in electron flow based mitochondrial function assays. Free Radic Biol Med. 2021 Dec;177:48-57. doi: 10.1016/j.freeradbiomed.2021.10.014. Epub 2021 Oct 14. PMID: 34656699.
Leonard AP, Cameron RB, Speiser JL, Wolf BJ, Peterson YK, Schnellmann RG, Beeson CC, Rohrer B. Quantitative analysis of mitochondrial morphology and membrane potential in living cells using high-content imaging, machine learning, and morphological binning. Biochim Biophys Acta. 2015 Feb;1853(2):348-60. doi: 10.1016/j.bbamcr.2014.11.002. Epub 2014 Nov 13. PMID: 25447550; PMCID: PMC4289477.
Letts JA & Sazanov LA, Clarifying the supercomplex: the higher-order organization of the mitochondrial electron transport chain, 2017, Nat Struct Mol Biol, 24(10):800-808
Li Z, Graham BH. Measurement of mitochondrial oxygen consumption using a Clark electrode. Methods Mol Biol. 2012;837:63-72. doi: 10.1007/978-1-61779-504-6_5. PMID: 22215541; PMCID: PMC8711122.
Luo B, Ning Y, Rao B, Comprehensive Overview of β-Methoxyacrylate Derivatives as Cytochrome bc1 Inhibitors for Novel Pesticide Discovery, 2022, J Agric Food Chem, 70(50):15615)
Makrecka-Kuka M, Krumschnabel G, Gnaiger E. High-Resolution Respirometry for Simultaneous Measurement of Oxygen and Hydrogen Peroxide Fluxes in Permeabilized Cells, Tissue Homogenate and Isolated Mitochondria. Biomolecules. 2015 Jun 29;5(3):1319-38. doi: 10.3390/biom5031319. PMID: 26131977; PMCID: PMC4598754.
Maldonado M, Guo F, Letts JA. Atomic structures of respiratory complex III2, complex IV, and supercomplex III2-IV from vascular plants. Elife. 2021 Jan 19;10:e62047. doi: 10.7554/eLife.62047. PMID: 33463523; PMCID: PMC7815315.
Melnikov PV, Alexandrovskaya AY, Naumova AO, Arlyapov VA, Kamanina OA, Popova NM, Zaitsev NK, Yashtulov NA. Optical Oxygen Sensing and Clark Electrode: Face-to-Face in a Biosensor Case Study. Sensors (Basel). 2022 Oct 8;22(19):7626. doi: 10.3390/s22197626. PMID: 36236726; PMCID: PMC9572888.
Mookerjee SA, Gerencser AA, Nicholls DG, Brand MD. Quantifying intracellular rates of glycolytic and oxidative ATP production and consumption using extracellular flux measurements. J Biol Chem. 2017 Apr 28;292(17):7189-7207. doi: 10.1074/jbc.M116.774471. Epub 2017 Mar 7. Erratum in: J Biol Chem. 2018 Aug 10;293(32):12649-12652. doi: 10.1074/jbc.AAC118.004855. PMID: 28270511; PMCID: PMC5409486.
Motawe ZY, Abdelmaboud SS, Breslin JW. Evaluation of Glycolysis and Mitochondrial Function in Endothelial Cells Using the Seahorse Analyzer. Methods Mol Biol. 2024;2711:241-256. doi: 10.1007/978-1-0716-3429-5_20. PMID: 37776463; PMCID: PMC11368073.
Niklas J, Melnyk A, Yuan Y, Heinzle E. Selective permeabilization for the high-throughput measurement of compartmented enzyme activities in mammalian cells. Anal Biochem. 2011 Sep 15;416(2):218-27. doi: 10.1016/j.ab.2011.05.039. Epub 2011 May 30. PMID: 21683676.
Olgun A, Akman S, Tezcan S, Kutluay T. The effect of isoprenoid side chain length of ubiquinone on life span. Med Hypotheses. 2003 Mar;60(3):325-7. doi: 10.1016/s0306-9877(02)00392-4. PMID: 12581604.
Pallotti F, Bergamini C, Lamperti C, Fato R. The Roles of Coenzyme Q in Disease: Direct and Indirect Involvement in Cellular Functions. Int J Mol Sci. 2021 Dec 23;23(1):128. doi: 10.3390/ijms23010128. PMID: 35008564; PMCID: PMC8745647.
Pinho BR, Santos MM, Fonseca-Silva A, Valentão P, Andrade PB, Oliveira JM. How mitochondrial dysfunction affects zebrafish development and cardiovascular function: an in vivo model for testing mitochondria-targeted drugs. Br J Pharmacol. 2013 Jul;169(5):1072-90. doi: 10.1111/bph.12186. PMID: 23758163; PMCID: PMC3696330.
Plitzko B, Loesgen S. Measurement of Oxygen Consumption Rate (OCR) and Extracellular Acidification Rate (ECAR) in Culture Cells for Assessment of the Energy Metabolism. Bio Protoc. 2018 May 20;8(10):e2850. doi: 10.21769/BioProtoc.2850. PMID: 34285967; PMCID: PMC8275291.
Salabei JK, Gibb AA, Hill BG. Comprehensive measurement of respiratory activity in permeabilized cells using extracellular flux analysis. Nat Protoc. 2014 Feb;9(2):421-38. doi: 10.1038/nprot.2014.018. Epub 2014 Jan 23. PMID: 24457333; PMCID: PMC4063296.
Silva AM, Oliveira PJ. Evaluation of respiration with clark type electrode in isolated mitochondria and permeabilized animal cells. Methods Mol Biol. 2012;810:7-24. doi: 10.1007/978-1-61779-382-0_2. PMID: 22057558.
Scaduto RC Jr, Grotyohann LW. Measurement of mitochondrial membrane potential using fluorescent rhodamine derivatives. Biophys J. 1999 Jan;76(1 Pt 1):469-77. doi: 10.1016/S0006-3495(99)77214-0. PMID: 9876159; PMCID: PMC1302536.
Toki E, Goto S, Setoguchi S, Terada K, Watase D, Yamakawa H, Yamada A, Koga M, Kubota K, Iwasaki K, Karube Y, Matsunaga K, Takata J. Delivery of the reduced form of vitamin K2(20) to NIH/3T3 cells partially protects against rotenone induced cell death. Sci Rep. 2022 Nov 18;12(1):19878. doi: 10.1038/s41598-022-24456-3. PMID: 36400879; PMCID: PMC9674836.
Trumpower BL. Cytochrome bc1 complexes of microorganisms. Microbiol Rev. 1990 Jun;54(2):101-29. doi: 10.1128/mr.54.2.101-129.1990. PMID: 2163487; PMCID: PMC372766.
Valdebenito GE, Duchen MR. Monitoring Mitochondrial Membrane Potential in Live Cells Using Time-Lapse Fluorescence Imaging. Methods Mol Biol. 2022;2497:319-324. doi: 10.1007/978-1-0716-2309-1_22. PMID: 35771453.
Vincent BM, Langlois JB, Srinivas R, Lancaster AK, Scherz-Shouval R, Whitesell L, Tidor B, Buchwald SL, Lindquist S. A Fungal-Selective Cytochrome bc1 Inhibitor Impairs Virulence and Prevents the Evolution of Drug Resistance. Cell Chem Biol. 2016 Aug 18;23(8):978-991. doi: 10.1016/j.chembiol.2016.06.016. Epub 2016 Aug 11. PMID: 27524297; PMCID: PMC5159300.
Wong A, Cortopassi GA. High-throughput measurement of mitochondrial membrane potential in a neural cell line using a fluorescence plate reader. Biochem Biophys Res Commun. 2002 Nov 15;298(5):750-4. doi: 10.1016/s0006-291x(02)02546-9. PMID: 12419317.
Xia D, Yu CA, Kim H, Xia JZ, Kachurin AM, Zhang L, Yu L, Deisenhofer J. Crystal structure of the cytochrome bc1 complex from bovine heart mitochondria. Science. 1997 Jul 4;277(5322):60-6. doi: 10.1126/science.277.5322.60. Erratum in: Science 1997 Dec 19;278(5346):2037. PMID: 9204897; PMCID: PMC12235523.
Xia D, Esser L, Tang WK, Zhou F, Zhou Y, Yu L, Yu CA. Structural analysis of cytochrome bc1 complexes: implications to the mechanism of function. Biochim Biophys Acta. 2013 Nov-Dec;1827(11-12):1278-94. doi: 10.1016/j.bbabio.2012.11.008. Epub 2012 Nov 29. PMID: 23201476; PMCID: PMC3593749.
Yoo I, Ahn I, Lee J, Lee N. Extracellular flux assay (Seahorse assay): Diverse applications in metabolic research across biological disciplines. Mol Cells. 2024 Aug;47(8):100095. doi: 10.1016/j.mocell.2024.100095. Epub 2024 Jul 18. PMID: 39032561; PMCID: PMC11374971.
Zhang J, Zhang Q. Using Seahorse Machine to Measure OCR and ECAR in Cancer Cells. Methods Mol Biol. 2019;1928:353-363. doi: 10.1007/978-1-4939-9027-6_18. PMID: 30725464.